NAA30 (N(alpha)-acetyltransferase 30, NatC catalytic subunit)
Signalling relations curated in SPIKE. Organism: Homo sapiens.

Interacts with: TRAF6 (IP) [PMID 17353931]